Organism: Mus musculus
Source: TRRUST v2
Content: regulatory links found by sentence-based text mining and checked by hand

Activated targets (3):
- Abcc2 (ATP-binding cassette, sub-family C member 2): PMID 12145812
- Lamb1 (laminin B1): PMID 8645318
- Pou5f1 (POU domain, class 5, transcription factor 1): PMID 10692469

Repressed targets (1):
- Stat1 (signal transducer and activator of transcription 1): PMID 21768647

Targets, direction not stated (7):
- Cebpe (CCAAT/enhancer binding protein epsilon): PMID 14576045
- Klf5 (Kruppel-like transcription factor 5): PMID 16102021
- Nepn (nephrocan): PMID 25209250
- Pcp2 (Purkinje cell protein 2 (L7)): PMID 9224660
- Pitx2 (paired-like homeodomain transcription factor 2): PMID 20122913
- Rare1 (retinoic acid response element 1): PMID 16713227
- Rare2 (retinoic acid response element 2): PMID 16713227

Transcription factor: Rara (retinoic acid receptor, alpha)
